5alpha-cholesta-7,24-dien-3beta-ol (Homo sapiens): relations recorded in Recon X
Pathway Commons derived these pairs by rule from the database's reactions. Any PMIDs belong to those reactions, and may not test the pair.

5alpha-cholesta-7,24-dien-3beta-ol is produced from 5alpha-cholest-7-en-3beta-ol [PMID 7946524]; zymosterol [PMID 2422166, 10391218, 10391219].
5alpha-cholesta-7,24-dien-3beta-ol is used to produce 5alpha-cholest-7-en-3beta-ol [PMID 7946524, 17984220, 19520779, 19520780]; 7-dehydrodesmosterol [PMID 3997841, 10344195, 12189593, 12812989]; FAD [PMID 17984220, 19520779, 19520780].